Curated chemical-gene interactions, Comparative Toxicogenomics Database
Organism: Mus musculus

The compound binds to protein:
- Eef1a1, Hsp90b1 (PMID 18420036)

The compound analog results in increased secretion of protein:
- Ins1 (PMID 17723306)

The compound results in increased secretion of protein:
- Ins1 (PMID 17723306)

Interactions in context:
- [the compound analog results in increased secretion of INS1 protein] which results in decreased abundance of Blood Glucose (PMID 17723306)
- the compound promotes the reaction [Glucose results in increased secretion of INS1 protein] (PMID 15028607, 17922229)
- [the compound results in increased secretion of INS1 protein] which results in decreased abundance of Blood Glucose (PMID 17723306)

Compound: BL 11282 (MeSH C423844)
